Peptidoglycan biosynthesis in Borrelia hermsii (strain HS1 / DAH)

Class: Cell wall biogenesis

Member: D-alanine--D-alanine ligase, gene ddl (BH0200), UniProt B2RZR0, EC 6.3.2.4
  2 D-alanine + ATP = D-alanyl-D-alanine + ADP + phosphate + H(+) [RHEA:11224]
  Cofactors: Mg(2+), Mn(2+)
  Location: Cytoplasm
  Function: Cell wall formation.
  Evidence for the pathway: by sequence model
Member: Phospho-N-acetylmuramoyl-pentapeptide-transferase, gene mraY (BH0303), UniProt B2S014, EC 2.7.8.13
  UDP-N-acetyl-alpha-D-muramoyl-L-alanyl-gamma-D-glutamyl-meso-2,6-diaminopimeloyl-D-alanyl-D-alanine + di-trans,octa-cis-undecaprenyl phosphate = di-trans,octa-cis-undecaprenyl diphospho-N-acetyl-alpha-D-muramoyl-L-alanyl-D-glutamyl-meso-2,6-diaminopimeloyl-D-alanyl-D-alanine + UMP [RHEA:28386]
  Cofactors: Mg(2+)
  Location: Cell inner membrane; Multi-pass membrane protein
  Evidence for the pathway: by sequence model
Member: UDP-N-acetylglucosamine--N-acetylmuramyl-(pentapeptide) pyrophosphoryl-undecaprenol N-acetylglucosamine transferase, gene murG (BH0767), UniProt B2S1A8, EC 2.4.1.227
  di-trans,octa-cis-undecaprenyl diphospho-N-acetyl-alpha-D-muramoyl-L-alanyl-D-glutamyl-meso-2,6-diaminopimeloyl-D-alanyl-D-alanine + UDP-N-acetyl-alpha-D-glucosamine = di-trans,octa-cis-undecaprenyl diphospho-[N-acetyl-alpha-D-glucosaminyl-(1->4)]-N-acetyl-alpha-D-muramoyl-L-alanyl-D-glutamyl-meso-2,6-diaminopimeloyl-D-alanyl-D-alanine + UDP + H(+) [RHEA:31227]
  Location: Cell inner membrane; Peripheral membrane protein; Cytoplasmic side
  Evidence for the pathway: by sequence model
